# Vitexin 2''-O-beta-D-glucoside
KEGG compound C04024
Also called: Flavosativaside; 2''-O-Glucosylvitexin

## Properties
* Formula: C27H30O15
* Exact mass: 594.1585
* Mol weight: 594.52

## Reactions
* UDP-glucose + Vitexin <=> Vitexin 2''-O-beta-D-glucoside + UDP (R03565, EC 2.4.1.105)

## Pathways
* Flavone and flavonol biosynthesis (map00944)

## Classification
* Lipids > PK  Polyketides > PK12 Flavonoids > PK1211 Flavones and Flavonols
* Phytochemical compounds > Flavonoids > Flavonoids > Flavones
* Glycosides > C-glycosides

## Cross-references
* CAS: 61360-94-9
* PubChem: 6730
* ChEBI: 16631
* LIPIDMAPS: LMPK12110248
* KNApSAcK: C00006392
* J-GLOBAL: J2.201.333E
